Glycerides
Homo sapiens, Comparative Toxicogenomics Database, MeSH D005989

Interactions in context:
- LYPLA2 protein results in increased hydrolysis of Glycerides (PMID 25301951)
